A biosynthetic gene cluster
Organism: Actinomadura graeca (NCBI taxon 2750812)
Biosynthetic class: NRPS, Type I
Locus: CP059572.1, positions 3040488-3100478. Evidence linking the locus to the compound: Gene expression correlated with compound production
Annotation: completeness unknown, quality questionable.

Genes, in cluster order
- AGRA3207_002682 (QXJ26480.1): homoserine dehydrogenase
- lysA (AGRA3207_002683, QXJ21792.1): diaminopimelate decarboxylase. predicted role: biosynthetic, additional; domains Orn_DAP_Arg_deC, Orn_Arg_deC_N; EC 4.1.1.20
- AGRA3207_002684 (QXJ21793.1): anticodon-binding protein
- AGRA3207_002685 (QXJ26481.1): response regulator. predicted role: regulatory
- AGRA3207_002687 (QXJ21794.1): hypothetical protein
- AGRA3207_002688: transposase
- AGRA3207_002689 (QXJ21795.1): hypothetical protein. predicted role: other
- AGRA3207_002690 (QXJ26482.1): hypothetical protein
- AGRA3207_002691 (QXJ21796.1): response regulator transcription factor. predicted role: regulatory
- AGRA3207_002692 (QXJ21797.1): hypothetical protein
- AGRA3207_002693 (QXJ21798.1): branched-chain amino acid ABC transporter permease. predicted role: transport
- AGRA3207_002694 (QXJ21799.1): branched-chain amino acid ABC transporter permease
- AGRA3207_002695 (QXJ26483.1): ABC transporter ATP-binding protein. predicted role: transport
- AGRA3207_002696 (QXJ21800.1): ABC transporter ATP-binding protein. predicted role: transport
- AGRA3207_002697 (QXJ21801.1): ABC transporter substrate-binding protein. predicted role: transport
- AGRA3207_002698 (QXJ26484.1): PaaX family transcriptional regulator
- AGRA3207_002699 (QXJ21802.1): alpha/beta hydrolase
- AGRA3207_002700 (QXJ26485.1): amino acid adenylation domain-containing protein. predicted role: biosynthetic; domain order AMP-binding - PCP
- AGRA3207_002701 (QXJ26486.1): mycofactocin-coupled SDR family oxidoreductase. predicted role: biosynthetic, additional; domain order PKS_KR
- AGRA3207_002702 (QXJ21803.1): thioesterase. predicted role: biosynthetic, additional; domain order Thioesterase
- AGRA3207_002703 (QXJ21804.1): thioesterase. predicted role: biosynthetic, additional; domain order Thioesterase
- AGRA3207_002704 (QXJ21805.1): hypothetical protein
- AGRA3207_002705 (QXJ21806.1): hydroxyneurosporene methyltransferase. predicted role: biosynthetic, additional
- AGRA3207_002706 (QXJ21807.1): amino acid adenylation domain-containing protein. predicted role: biosynthetic; domain order Condensation_LCL - AMP-binding - PCP - Condensation_LCL - AMP-binding - PCP - Thioesterase
- AGRA3207_002707 (QXJ21808.1): amino acid adenylation domain-containing protein. predicted role: biosynthetic; domain order Condensation_LCL - AMP-binding - PCP - Heterocyclization - AMP-binding - PCP - Condensation_LCL - AMP-binding - PCP
- AGRA3207_002708 (QXJ21809.1): amino acid adenylation domain-containing protein. predicted role: biosynthetic; domain order AMP-binding - PCP - Condensation_DCL - PCP - Condensation_DCL - AMP-binding - nMT - PCP
- AGRA3207_002709 (QXJ21810.1): aminotransferase class IV. domain order Aminotran_4
- AGRA3207_002710 (QXJ21811.1): amino acid adenylation domain-containing protein. predicted role: biosynthetic, additional; domain order AMP-binding
- AGRA3207_002711 (QXJ21812.1): class I SAM-dependent methyltransferase. predicted role: biosynthetic, additional; domain order oMT
- AGRA3207_002712 (QXJ21813.1): MMPL family transporter. predicted role: biosynthetic, additional

Assembly line
Modules named Unk have no recorded position, so they may be out of order or listed twice.
Module Unk01 on AGRA3207_002700 (NRPS type1): adenylation selecting threonine [Structure-based inference; Homology]
Module Unk02 on AGRA3207_002706 (NRPS type1): adenylation selecting 2S-methyl-3-oxobutyrine [Structure-based inference; Homology]
Module Unk03 on AGRA3207_002706 (NRPS type1): adenylation selecting glycine [Structure-based inference; Homology]
Module Unk04 on AGRA3207_002707 (NRPS type1): adenylation selecting alanine [Structure-based inference; Homology]
Module Unk05 on AGRA3207_002707 (NRPS type1): adenylation selecting cysteine [Structure-based inference; Homology]
Module Unk06 on AGRA3207_002707 (NRPS type1): adenylation selecting tryptophan [Structure-based inference; Homology]
Module Unk07 on AGRA3207_002708 (NRPS type1): adenylation selecting 2-aminobutyric acid [Structure-based inference; Homology]
Module Unk08 on AGRA3207_002708 (NRPS type1): adenylation selecting glycine [Structure-based inference; Homology]

References: PMID 33216552, doi:10.1021/acs.orglett.0c03565

This cluster makes zelkovamycin B, zelkovamycin C, zelkovamycin D, zelkovamycin E (MIBiG BGC0002370).

Compounds
- zelkovamycin B: SMILES C/C=C1\NC(=O)[C@@H](CC)NC(=O)CN2C(=O)[C@@](C)(NC(=O)[C@H](CC3=CNC4=C3C(OC)=CC=C4)NC(=O)C3=CSC(=N3)[C@@H](C)NC(=O)CN(C)C1=O)C(=O)[C@@H]2O; database ids npatlas:NPA032259
- zelkovamycin C: SMILES C/C=C1\NC(=O)[C@@H](CC)NC(=O)CNC(=O)[C@](C)(C(C)=O)NC(=O)[C@H](CC2=CNC3=C2C(OC)=C(O)C=C3)NC(=O)C2=CSC(=N2)[C@@H](C)NC(=O)CN(C)C1=O; database ids npatlas:NPA032258
- zelkovamycin D: SMILES CC[C@H]1NC(=O)CNC(=O)[C@](C)(C(C)=O)NC(=O)[C@H](CC2=CNC3=C2C(OC)=CC=C3)NC(=O)C2=CSC(=N2)[C@@H](C)NC(=O)CN(C)C(=O)/C(=C/CO)NC1=O; database ids npatlas:NPA032261
- zelkovamycin E: SMILES C/C=C1\NC(=O)[C@@H](C)NC(=O)CNC(=O)[C@](C)(C(C)=O)NC(=O)[C@H](CC2=CNC3=C2C(OC)=CC=C3)NC(=O)C2=CSC(=N2)[C@@H](C)NC(=O)CN(C)C1=O; database ids npatlas:NPA032260